HTCS_Fru regulon
Bacteroides stercoris ATCC 43183, RegPrecise 3

Biological process: Fructosides utilization; Fructose utilization
Effector: Fructose
Regulator family: [Other]
Regulator locus tag: BACSTE_03467
Regulog: HTCS_Fru - Bacteroidaceae
Regulator type: Transcription factor
Size: 8 genes in 2 operons
Method: comparative genomics reconstruction; positions are relative to the first gene's start codon

Regulated operons:
Operon susC_Fru-1-susD_Fru-1-scrX-scrM
  Site: GAAACAAAT-(12)-GTATCATTT at -156 (score 7.6)
  susC_Fru-1 (BACSTE_03472): TonB-dependent outer membrane transporter for fructan oligosaccharides
  susD_Fru-1 (BACSTE_03473): Outer membrane polysaccharide binding protein for fructan oligosaccharides
  scrX (BACSTE_03474): Predicted outer membrane glycosyl hydrolase
  scrM (BACSTE_03475): Predicted sucrose-6-phosphate hydrolase
Operon scrB-fruP-fruK-HTCS_Fru
  Site: GTATCAATT-(12)-GTAACATTT at -133 (score 8)
  scrB (BACSTE_03470): Levanase (2,6-beta-D-fructofuranosidase) (EC 3.2.1.65)
  fruP (BACSTE_03469): Predicted fructose transporter
  fruK (BACSTE_03468): Fructokinase (EC 2.7.1.4)
  HTCS_Fru (BACSTE_03467): Fructans utilization transcriptional hybrid regulator/sensor kinase, AraC family HTH
